One subsystem of Curated model of A. baumannii AYE (BioModels MODEL2406250007), a genome-scale metabolic model of Acinetobacter baumannii AYE: 1 reaction and 8 genes.

- Acetyl-ACP + 9 Malonyl-[acyl-carrier protein] + 18 NADPH → 9 Acyl carrier protein + 9 CO2 + Eicosanoyl-ACP + 18 NADP+ in the cytosol. EICACP, encoded by ABAYE_RS07935 or ABAYE_RS08850 or ABAYE_RS11380 or (ABAYE_RS14915 and ABAYE_RS16180 and ABAYE_RS14690 and ABAYE_RS12850 and ABAYE_RS08270).

Subsystem: Fatty acid biosynthesis          (eicosanoic acid; c20:0)